RPL17P8 (Homo sapiens): relations recorded in Comparative Toxicogenomics Database

RPL17P8 is affected by chloropicrin [PMID 26352163].